Type: natural product

Targets:
CYP2C9 (inhibitor, inhibition)
CYP3A4 (inhibitor, inhibition)

Ligand: noscapine